sodium arsenite (part 17 of 17)
Rattus norvegicus, Comparative Toxicogenomics Database, MeSH C017947

- sodium arsenite promotes the reaction [lead acetate results in decreased sperm motility], in Testis (PMID 30510688)
- sodium arsenite results in decreased sperm motility, in Epididymis (PMID 35259467)
- sodium arsenite results in decreased sperm motility, in Testis (PMID 30510688)
- sodium arsenite results in decreased sperm motility, in Testis, Spermatozoa (PMID 39354181)
- [sodium arsenite results in increased abundance of Arsenic] which results in decreased sperm motility, in Spermatozoa (PMID 36757007)
- [sodium arsenite results in increased abundance of Arsenic] which results in decreased sperm motility, in Epididymis, Spermatozoa (PMID 38798119)
- Sodium Selenite inhibits the reaction [sodium arsenite results in decreased sperm motility], in Testis, Spermatozoa (PMID 39354181)
- sodium arsenite results in increased sperm plasma membrane disassembly, in Spermatozoa (PMID 29702248)
- Curcumin inhibits the reaction [sodium arsenite affects steroid biosynthetic process], in Ovary (PMID 31199764)
- sodium arsenite affects steroid biosynthetic process, in Ovary (PMID 31199764)
- sodium arsenite results in increased stress granule assembly, in Kidney Tubules, Proximal, Epithelial Cells, Cell Line (PMID 30404558)
- [sodium arsenite results in increased stress granule assembly] which affects the localization of AGO2 protein, in Kidney Tubules, Proximal, Epithelial Cells, Cell Line (PMID 30404558)
- [sodium arsenite results in increased stress granule assembly] which affects the localization of EIF3B protein, in Kidney Tubules, Proximal, Epithelial Cells, Cell Line (PMID 30404558)
- [sodium arsenite results in increased stress granule assembly] which affects the localization of ELAVL1 protein, in Kidney Tubules, Proximal, Epithelial Cells, Cell Line (PMID 30404558)
- 3,4-dihydroxyphenylethanol inhibits the reaction [sodium arsenite results in decreased succinate dehydrogenase (ubiquinone) activity], in Brain, Mitochondria (PMID 28225195)
- coenzyme Q10 inhibits the reaction [sodium arsenite results in decreased succinate dehydrogenase (ubiquinone) activity], in Heart, Mitochondria (PMID 27174133)
- Curcumin inhibits the reaction [sodium arsenite results in decreased succinate dehydrogenase (ubiquinone) activity], in Brain, Frontal Lobe (PMID 24952339)
- Curcumin inhibits the reaction [sodium arsenite results in decreased succinate dehydrogenase (ubiquinone) activity], in Brain, Hippocampus (PMID 24952339)
- naringin inhibits the reaction [sodium arsenite results in decreased succinate dehydrogenase (ubiquinone) activity], in Heart, Mitochondria (PMID 27174133)
- sodium arsenite results in decreased succinate dehydrogenase (ubiquinone) activity, in Brain, Frontal Lobe (PMID 24952339)
- sodium arsenite results in decreased succinate dehydrogenase (ubiquinone) activity, in Brain, Hippocampus (PMID 24952339)
- sodium arsenite results in decreased succinate dehydrogenase (ubiquinone) activity, in Heart, Mitochondria (PMID 27174133)
- sodium arsenite results in decreased succinate dehydrogenase (ubiquinone) activity, in Brain, Mitochondria (PMID 28225195)
- [sodium arsenite results in increased abundance of Arsenic] which results in decreased succinate dehydrogenase (ubiquinone) activity, in Heart (PMID 37906532)
- sulforaphane inhibits the reaction [[sodium arsenite results in increased abundance of Arsenic] which results in decreased succinate dehydrogenase (ubiquinone) activity], in Heart (PMID 37906532)
- Bosentan inhibits the reaction [[sodium arsenite results in increased abundance of Arsenic] which results in increased superoxide anion generation], in Kidney (PMID 33026618)
- Bosentan inhibits the reaction [[sodium arsenite results in increased abundance of Arsenic] which results in increased superoxide anion generation], in Liver (PMID 33026618)
- lead acetate promotes the reaction [sodium arsenite results in increased superoxide anion generation], in Testis (PMID 30510688)
- lead acetate promotes the reaction [sodium arsenite results in increased superoxide anion generation], in Epididymis (PMID 30510688)
- sodium arsenite promotes the reaction [lead acetate results in increased superoxide anion generation], in Testis (PMID 30510688)
- sodium arsenite promotes the reaction [lead acetate results in increased superoxide anion generation], in Epididymis (PMID 30510688)
- [sodium arsenite results in increased abundance of Arsenic] which results in increased superoxide anion generation, in Kidney (PMID 33026618)
- [sodium arsenite results in increased abundance of Arsenic] which results in increased superoxide anion generation, in Liver (PMID 33026618)
- sodium arsenite results in increased superoxide anion generation, in Testis (PMID 30510688)
- sodium arsenite results in increased superoxide anion generation, in Epididymis (PMID 30510688)
- 3,4-dihydroxyphenylethanol inhibits the reaction [sodium arsenite results in decreased superoxide dismutase activity], in Brain (PMID 29497947)
- Acetylcarnitine inhibits the reaction [sodium arsenite results in decreased superoxide dismutase activity], in Liver (PMID 29278859)
- Acetylcysteine inhibits the reaction [[sodium arsenite results in increased abundance of Arsenic] which results in decreased superoxide dismutase activity], in Uterus (PMID 32402895)
- Acetylcysteine inhibits the reaction [[sodium arsenite results in increased abundance of Arsenic] which results in decreased superoxide dismutase activity], in Ovary (PMID 32402895)
- [Ascorbic Acid co-treated with alpha-Tocopherol] inhibits the reaction [sodium arsenite results in decreased superoxide dismutase activity], in Spleen (PMID 37704839)
- [Ascorbic Acid co-treated with alpha-Tocopherol] inhibits the reaction [sodium arsenite results in decreased superoxide dismutase activity], in Thymus Gland (PMID 37704839)
- Atorvastatin inhibits the reaction [sodium arsenite results in decreased superoxide dismutase activity], in Aorta (PMID 25218292)
- carvacrol inhibits the reaction [sodium arsenite results in decreased superoxide dismutase activity], in Liver (PMID 39318027)
- Centella asiatica extract inhibits the reaction [sodium arsenite results in decreased superoxide dismutase activity], in Brain (PMID 16389662)
- coenzyme Q10 inhibits the reaction [sodium arsenite results in decreased superoxide dismutase activity], in Heart (PMID 27174133)
- Curcumin analog inhibits the reaction [sodium arsenite results in decreased superoxide dismutase activity], in Liver (PMID 24347089)
- Curcumin inhibits the reaction [sodium arsenite results in decreased superoxide dismutase activity], in Liver (PMID 24347089)
- Curcumin inhibits the reaction [sodium arsenite results in decreased superoxide dismutase activity], in Uterus (PMID 31199764)
- ebselen inhibits the reaction [sodium arsenite results in decreased superoxide dismutase activity], in Kidney (PMID 30558456)
- Ellagic Acid inhibits the reaction [sodium arsenite results in decreased superoxide dismutase activity], in Testis (PMID 29864931)
- ferulic acid inhibits the reaction [[sodium arsenite results in increased abundance of Arsenic] which results in decreased superoxide dismutase activity], in Heart (PMID 31584213)
- Gallic Acid inhibits the reaction [sodium arsenite results in decreased superoxide dismutase activity], in Heart (PMID 30472295)
- Gallic Acid inhibits the reaction [sodium arsenite results in decreased superoxide dismutase activity], in Spleen (PMID 30472295)
- Hesperidin inhibits the reaction [sodium arsenite results in decreased superoxide dismutase activity], in Liver (PMID 30066062)
- Hesperidin inhibits the reaction [sodium arsenite results in decreased superoxide dismutase activity], in Kidney (PMID 30066062)
- lead acetate promotes the reaction [sodium arsenite results in decreased superoxide dismutase activity], in Testis (PMID 30510688)
- lead acetate promotes the reaction [sodium arsenite results in decreased superoxide dismutase activity], in Epididymis (PMID 30510688)
- Lithium Carbonate promotes the reaction [sodium arsenite results in decreased superoxide dismutase activity], in Erythrocytes (PMID 28988373)
- monoisoamyl-2,3-dimercaptosuccinate inhibits the reaction [sodium arsenite results in increased superoxide dismutase activity], in Serum (PMID 32474354)
- monoisoamyl-2,3-dimercaptosuccinate inhibits the reaction [sodium arsenite results in increased superoxide dismutase activity], in Urinary Bladder (PMID 32474354)
- naringin inhibits the reaction [sodium arsenite results in decreased superoxide dismutase activity], in Heart (PMID 27174133)
- Plant Extracts inhibits the reaction [sodium arsenite results in decreased superoxide dismutase activity], in Liver (PMID 29736388)
- Polysaccharides inhibits the reaction [sodium arsenite results in decreased superoxide dismutase activity], in Ovary (PMID 31163222)
- Polysaccharides inhibits the reaction [sodium arsenite results in decreased superoxide dismutase activity], in Uterus (PMID 31163222)
- sodium arsenite promotes the reaction [Dichlorvos results in increased superoxide dismutase activity], in Erythrocytes (PMID 25895260)
- sodium arsenite promotes the reaction [Galactose results in decreased superoxide dismutase activity], in Testis (PMID 35259467)
- sodium arsenite promotes the reaction [lead acetate results in decreased superoxide dismutase activity], in Testis (PMID 30510688)
- sodium arsenite promotes the reaction [lead acetate results in decreased superoxide dismutase activity], in Epididymis (PMID 30510688)
- sodium arsenite promotes the reaction [Lithium Carbonate results in decreased superoxide dismutase activity], in Erythrocytes (PMID 28988373)
- sodium arsenite results in decreased superoxide dismutase activity, in Aorta (PMID 25218292)
- sodium arsenite results in decreased superoxide dismutase activity, in Liver (PMID 24347089, 25869292, 28879625)
- sodium arsenite results in decreased superoxide dismutase activity, in Spleen (PMID 30472295, 37704839)
- sodium arsenite results in decreased superoxide dismutase activity, in Erythrocytes (PMID 28988373)
- sodium arsenite results in decreased superoxide dismutase activity, in Heart (PMID 27174133, 30472295)
- sodium arsenite results in decreased superoxide dismutase activity, in Brain (PMID 16389662, 29497947)
- sodium arsenite results in decreased superoxide dismutase activity, in Testis (PMID 29864931, 30510688, 35259467)
- sodium arsenite results in decreased superoxide dismutase activity, in Kidney (PMID 30066062, 30558456)
- sodium arsenite results in decreased superoxide dismutase activity, in Ovary (PMID 30151564, 31163222)
- sodium arsenite results in decreased superoxide dismutase activity, in Epididymis (PMID 30510688)
- sodium arsenite results in decreased superoxide dismutase activity, in Uterus (PMID 31163222, 31199764)
- sodium arsenite results in decreased superoxide dismutase activity, in Hippocampus (PMID 21158692)
- sodium arsenite results in decreased superoxide dismutase activity, in Thymus Gland (PMID 37704839)
- [sodium arsenite results in increased abundance of Arsenic] which affects superoxide dismutase activity, in Testis (PMID 36757007)
- [sodium arsenite results in increased abundance of Arsenic] which results in decreased superoxide dismutase activity, in Testis (PMID 33127376, 33171135)
- [sodium arsenite results in increased abundance of Arsenic] which results in decreased superoxide dismutase activity, in Uterus (PMID 32402895)
- [sodium arsenite results in increased abundance of Arsenic] which results in decreased superoxide dismutase activity, in Ovary (PMID 32402895)
- [sodium arsenite results in increased abundance of Arsenic] which results in decreased superoxide dismutase activity, in Kidney (PMID 36822304)
- [sodium arsenite results in increased abundance of Arsenic] which results in decreased superoxide dismutase activity, in Heart (PMID 31584213, 37906532)
- [sodium arsenite results in increased abundance of Arsenic] which results in decreased superoxide dismutase activity, in Prostate (PMID 38909693)
- [sodium arsenite results in increased abundance of Arsenic] which results in increased superoxide dismutase activity, in Brain (PMID 35307918)
- [sodium arsenite results in increased abundance of Arsenic] which results in increased superoxide dismutase activity, in Epididymis (PMID 36757007)
- sodium arsenite results in increased superoxide dismutase activity, in Erythrocytes (PMID 25895260, 29657918)
- sodium arsenite results in increased superoxide dismutase activity, in Liver (PMID 29657918)
- sodium arsenite results in increased superoxide dismutase activity, in Serum (PMID 32474354)
- sodium arsenite results in increased superoxide dismutase activity, in Urinary Bladder (PMID 32474354)
- Succimer inhibits the reaction [sodium arsenite results in decreased superoxide dismutase activity], in Ovary (PMID 31163222)
- Succimer inhibits the reaction [sodium arsenite results in decreased superoxide dismutase activity], in Uterus (PMID 31163222)
- Succimer inhibits the reaction [[sodium arsenite results in increased abundance of Arsenic] which results in decreased superoxide dismutase activity], in Uterus (PMID 32402895)
- Succimer inhibits the reaction [[sodium arsenite results in increased abundance of Arsenic] which results in decreased superoxide dismutase activity], in Ovary (PMID 32402895)
- sulforaphane inhibits the reaction [[sodium arsenite results in increased abundance of Arsenic] which results in decreased superoxide dismutase activity], in Heart (PMID 37906532)
- tetrahydrocurcumin inhibits the reaction [sodium arsenite results in decreased superoxide dismutase activity], in Liver (PMID 25869292)
- Thioctic Acid inhibits the reaction [sodium arsenite results in decreased superoxide dismutase activity], in Hippocampus (PMID 21158692)
- thymoquinone inhibits the reaction [sodium arsenite results in decreased superoxide dismutase activity], in Kidney (PMID 30558456)
- zingerone inhibits the reaction [[sodium arsenite results in increased abundance of Arsenic] which results in decreased superoxide dismutase activity], in Kidney (PMID 36822304)
- Melatonin inhibits the reaction [[sodium arsenite results in increased abundance of Arsenic] which results in decreased superoxide metabolic process], in Liver (PMID 38229313)
- [sodium arsenite results in increased abundance of Arsenic] which results in decreased superoxide metabolic process, in Liver (PMID 38229313)
- Curcumin inhibits the reaction [sodium arsenite results in decreased synapse], in Corpus Striatum (PMID 27966075)
- sodium arsenite results in decreased synapse, in Corpus Striatum (PMID 27966075)
- Melatonin inhibits the reaction [sodium arsenite results in decreased telomere maintenance via telomere lengthening], in Muscle, Skeletal (PMID 37624196)
- sodium arsenite results in decreased telomere maintenance via telomere lengthening, in Muscle, Skeletal (PMID 37624196)
- [lead acetate co-treated with sodium arsenite] results in decreased testosterone biosynthetic process, in Serum (PMID 30510688)
- sodium arsenite results in decreased testosterone biosynthetic process, in Testis (PMID 26439596)
- sodium arsenite results in decreased testosterone biosynthetic process, in Serum (PMID 30510688)
- [sodium arsenite results in increased abundance of Arsenic] which affects testosterone biosynthetic process, in Serum (PMID 33127376)
- [[sodium arsenite results in increased abundance of Arsenic] which affects testosterone biosynthetic process] which results in increased abundance of Testosterone, in Serum (PMID 33127376)
- Telmisartan inhibits the reaction [sodium arsenite results in decreased testosterone biosynthetic process], in Testis (PMID 26439596)
- Ellagic Acid inhibits the reaction [sodium arsenite results in decreased testosterone secretion], in Serum (PMID 29864931)
- [sodium arsenite co-treated with Lipopolysaccharides] affects testosterone secretion, in Plasma (PMID 33766721)
- [[sodium arsenite co-treated with Lipopolysaccharides] affects testosterone secretion] which results in decreased abundance of Testosterone, in Plasma (PMID 33766721)
- sodium arsenite results in decreased testosterone secretion, in Serum (PMID 29864931)
- [sodium arsenite results in increased abundance of Arsenic] which results in decreased testosterone secretion, in Serum (PMID 33171135)
- sodium arsenite results in decreased tight junction organization, in Lung, Epithelium (PMID 34673086)
- Atorvastatin inhibits the reaction [sodium arsenite results in increased triglyceride biosynthetic process], in Serum (PMID 25218292)
- coenzyme Q10 inhibits the reaction [sodium arsenite results in increased triglyceride biosynthetic process], in Serum (PMID 27174133)
- naringin inhibits the reaction [sodium arsenite results in increased triglyceride biosynthetic process], in Serum (PMID 27174133)
- Plant Extracts inhibits the reaction [sodium arsenite results in increased triglyceride biosynthetic process], in Serum (PMID 29736388)
- sodium arsenite results in decreased triglyceride biosynthetic process, in Brain (PMID 26044777)
- sodium arsenite results in increased triglyceride biosynthetic process, in Serum (PMID 25218292, 27174133, 29736388)
- Ascorbic Acid inhibits the reaction [sodium arsenite affects triglyceride homeostasis], in Heart (PMID 23194016)
- Atorvastatin inhibits the reaction [sodium arsenite affects triglyceride homeostasis], in Serum (PMID 20694523)
- Curcumin inhibits the reaction [sodium arsenite affects triglyceride homeostasis], in Plasma (PMID 18809455)
- Fenofibrate inhibits the reaction [sodium arsenite affects triglyceride homeostasis], in Serum (PMID 20694523)
- p-coumaric acid inhibits the reaction [sodium arsenite affects triglyceride homeostasis], in Heart (PMID 23194016)
- Silybin inhibits the reaction [sodium arsenite affects triglyceride homeostasis], in Plasma (PMID 24062023)
- Silybin inhibits the reaction [sodium arsenite affects triglyceride homeostasis], in Heart (PMID 24062023)
- sodium arsenite affects triglyceride homeostasis, in Plasma (PMID 18809455, 24062023)
- sodium arsenite affects triglyceride homeostasis, in Heart (PMID 23194016, 24062023)
- sodium arsenite affects triglyceride homeostasis, in Serum (PMID 20694523)
- sodium arsenite affects triglyceride metabolic process, in Liver (PMID 32593899)
- [sodium arsenite affects triglyceride metabolic process] which results in increased abundance of Triglycerides, in Liver (PMID 32593899)
- [sodium arsenite results in increased abundance of Arsenic] which affects triglyceride metabolic process, in Heart (PMID 37906532)
- [[sodium arsenite results in increased abundance of Arsenic] which affects triglyceride metabolic process] which results in increased abundance of Triglycerides, in Heart (PMID 37906532)
- sulforaphane inhibits the reaction [[[sodium arsenite results in increased abundance of Arsenic] which affects triglyceride metabolic process] which results in increased abundance of Triglycerides], in Heart (PMID 37906532)
- sodium arsenite inhibits the reaction [Ceruletide results in increased trypsinogen activation], in Pancreas, Acinar Cells, Cells, Cultured (PMID 17941083)
- sodium arsenite inhibits the reaction [Ceruletide results in increased trypsinogen activation], in Pancreas (PMID 17941083)
- coenzyme Q10 inhibits the reaction [sodium arsenite results in decreased ubiquinol-cytochrome-c reductase activity], in Heart, Mitochondria (PMID 27174133)
- Curcumin inhibits the reaction [sodium arsenite results in decreased ubiquinol-cytochrome-c reductase activity], in Brain, Hippocampus (PMID 24952339)
- Curcumin inhibits the reaction [sodium arsenite results in decreased ubiquinol-cytochrome-c reductase activity], in Brain, Frontal Lobe (PMID 24952339)
- naringin inhibits the reaction [sodium arsenite results in decreased ubiquinol-cytochrome-c reductase activity], in Heart, Mitochondria (PMID 27174133)
- sodium arsenite results in decreased ubiquinol-cytochrome-c reductase activity, in Brain, Frontal Lobe (PMID 24952339)
- sodium arsenite results in decreased ubiquinol-cytochrome-c reductase activity, in Brain, Hippocampus (PMID 24952339)
- sodium arsenite results in decreased ubiquinol-cytochrome-c reductase activity, in Heart, Mitochondria (PMID 27174133)
- [sodium arsenite results in increased abundance of Arsenic] which results in increased ubiquinol-cytochrome-c reductase activity, in Heart (PMID 37906532)
- sulforaphane inhibits the reaction [[sodium arsenite results in increased abundance of Arsenic] which results in increased ubiquinol-cytochrome-c reductase activity], in Heart (PMID 37906532)
- Bosentan inhibits the reaction [[[sodium arsenite results in increased abundance of Arsenic] which affects urate metabolic process] which results in increased abundance of Uric Acid], in Serum (PMID 33026618)
- Curcumin inhibits the reaction [sodium arsenite affects urate metabolic process], in Plasma (PMID 18809455)
- pimagedine inhibits the reaction [[sodium arsenite affects urate metabolic process] which results in increased abundance of Uric Acid], in Serum (PMID 34006163)
- S-methylisothiopseudouronium inhibits the reaction [[sodium arsenite affects urate metabolic process] which results in increased abundance of Uric Acid], in Serum (PMID 34006163)
- sodium arsenite affects urate metabolic process, in Plasma (PMID 18809455)
- sodium arsenite affects urate metabolic process, in Serum (PMID 34006163)
- [sodium arsenite affects urate metabolic process] which results in increased abundance of Uric Acid, in Serum (PMID 34006163)
- [sodium arsenite results in increased abundance of Arsenic] which affects urate metabolic process, in Serum (PMID 33026618)
- [[sodium arsenite results in increased abundance of Arsenic] which affects urate metabolic process] which results in increased abundance of Uric Acid, in Serum (PMID 33026618)
- Bosentan inhibits the reaction [[[sodium arsenite results in increased abundance of Arsenic] which affects urea metabolic process] which results in increased abundance of Urea], in Serum (PMID 33026618)
- Hesperidin inhibits the reaction [[sodium arsenite affects urea metabolic process] which results in increased abundance of Urea], in Serum (PMID 30066062)
- pimagedine inhibits the reaction [[sodium arsenite affects urea metabolic process] which results in increased abundance of Urea], in Serum (PMID 34006163)
- S-methylisothiopseudouronium inhibits the reaction [[sodium arsenite affects urea metabolic process] which results in increased abundance of Urea], in Serum (PMID 34006163)
- sodium arsenite affects urea metabolic process, in Serum (PMID 30066062, 34006163)
- [sodium arsenite affects urea metabolic process] which results in increased abundance of Urea, in Serum (PMID 30066062, 34006163)
- [sodium arsenite results in increased abundance of Arsenic] which affects urea metabolic process, in Serum (PMID 33026618, 36822304)
- [[sodium arsenite results in increased abundance of Arsenic] which affects urea metabolic process] which results in increased abundance of Urea, in Serum (PMID 33026618, 36822304)
- zingerone inhibits the reaction [[[sodium arsenite results in increased abundance of Arsenic] which affects urea metabolic process] which results in increased abundance of Urea], in Serum (PMID 36822304)
- Curcumin inhibits the reaction [sodium arsenite affects uterine gland development], in Uterus (PMID 31199764)
- sodium arsenite affects uterine gland development, in Uterus (PMID 31199764)
- sodium arsenite results in increased vacuole organization, in Seminiferous Tubules, Epithelium (PMID 29702248)
- Melatonin inhibits the reaction [[sodium arsenite results in increased abundance of Arsenic] promotes the reaction [Phenylephrine results in increased vasoconstriction]], in Aorta (PMID 35598369)
- Melatonin inhibits the reaction [[sodium arsenite results in increased abundance of Arsenic] promotes the reaction [Potassium Chloride results in increased vasoconstriction]], in Aorta (PMID 35598369)
- [sodium arsenite results in increased abundance of Arsenic] promotes the reaction [Phenylephrine results in increased vasoconstriction], in Aorta (PMID 35598369)
- [sodium arsenite results in increased abundance of Arsenic] promotes the reaction [Potassium Chloride results in increased vasoconstriction], in Aorta (PMID 35598369)
- Atorvastatin inhibits the reaction [sodium arsenite inhibits the reaction [Acetylcholine affects vasodilation]], in Aorta, Thoracic, Endothelial Cells (PMID 19943121)
- Atorvastatin inhibits the reaction [sodium arsenite inhibits the reaction [Acetylcholine affects vasodilation]], in Aorta, Thoracic (PMID 17658639)
- benphothiamine inhibits the reaction [sodium arsenite inhibits the reaction [Acetylcholine affects vasodilation]], in Aorta, Thoracic, Endothelial Cells (PMID 19943121)
- bis(maltolato)oxovanadium(IV) inhibits the reaction [sodium arsenite inhibits the reaction [Acetylcholine affects vasodilation]], in Aorta, Thoracic (PMID 17658639)
- Glyburide inhibits the reaction [bis(maltolato)oxovanadium(IV) inhibits the reaction [sodium arsenite inhibits the reaction [Acetylcholine affects vasodilation]]], in Aorta, Thoracic (PMID 17658639)
- Melatonin inhibits the reaction [[sodium arsenite results in increased abundance of Arsenic] inhibits the reaction [Acetylcholine results in increased vasodilation]], in Aorta (PMID 35598369)
- Rosiglitazone inhibits the reaction [sodium arsenite inhibits the reaction [Acetylcholine results in increased vasodilation]], in Blood Vessels (PMID 20422371)
- sodium arsenite inhibits the reaction [Acetylcholine affects vasodilation], in Aorta, Thoracic, Endothelial Cells (PMID 19943121)
- sodium arsenite inhibits the reaction [Acetylcholine affects vasodilation], in Aorta, Thoracic (PMID 17658639)
- sodium arsenite inhibits the reaction [Acetylcholine results in increased vasodilation], in Blood Vessels (PMID 20422371)
- [sodium arsenite results in increased abundance of Arsenic] inhibits the reaction [Acetylcholine results in increased vasodilation], in Aorta (PMID 35598369)
- Polysaccharides inhibits the reaction [[sodium arsenite affects vitamin biosynthetic process] which results in decreased abundance of Folic Acid], in Serum (PMID 31163222)
- Polysaccharides inhibits the reaction [[sodium arsenite affects vitamin biosynthetic process] which results in decreased abundance of Vitamin B 12], in Serum (PMID 31163222)
- Polysaccharides promotes the reaction [[sodium arsenite affects vitamin biosynthetic process] which results in increased abundance of Ascorbic Acid], in Serum (PMID 31163222)
- sodium arsenite affects vitamin biosynthetic process, in Serum (PMID 31163222)
- [sodium arsenite affects vitamin biosynthetic process] which results in decreased abundance of Folic Acid, in Serum (PMID 31163222)
- [sodium arsenite affects vitamin biosynthetic process] which results in decreased abundance of Vitamin B 12, in Serum (PMID 31163222)
- [sodium arsenite affects vitamin biosynthetic process] which results in increased abundance of Ascorbic Acid, in Serum (PMID 31163222)
- Succimer inhibits the reaction [[sodium arsenite affects vitamin biosynthetic process] which results in decreased abundance of Folic Acid], in Serum (PMID 31163222)
- Succimer inhibits the reaction [[sodium arsenite affects vitamin biosynthetic process] which results in decreased abundance of Vitamin B 12], in Serum (PMID 31163222)
- Succimer promotes the reaction [[sodium arsenite affects vitamin biosynthetic process] which results in increased abundance of Ascorbic Acid], in Serum (PMID 31163222)
- sodium arsenite affects vitamin D metabolic process, in Blood, Serum (PMID 39771102)
- monoisoamyl-2,3-dimercaptosuccinate inhibits the reaction [sodium arsenite results in increased wound healing, spreading of cells], in Urinary Bladder, Cell Line, Tumor (PMID 32474354)
- sodium arsenite results in increased wound healing, spreading of cells, in Urinary Bladder, Cell Line, Tumor (PMID 32474354)
- Ascorbic Acid inhibits the reaction [sodium arsenite affects xenobiotic metabolic process], in Liver (PMID 24283477)
- sodium arsenite affects xenobiotic metabolic process, in Liver (PMID 24283477)
- sodium arsenite affects zinc ion homeostasis, in Pancreas (PMID 24620584)
- sodium arsenite affects zinc ion homeostasis, in Liver (PMID 24620584, 28879625)
